# Chloral + H2O <=> Chloral hydrate
KEGG reaction R07101

[Equation]
Chloral + H2O <=> Chloral hydrate

[Compounds]
  H2O (C00001, H2O)
  Chloral hydrate (C06899, C2H3Cl3O2)
  Chloral (C14866, C2HCl3O)

[Substrate-product pairs]
  Chloral hydrate / Chloral (RC01736)

[Pathways]
  Metabolism of xenobiotics by cytochrome P450 (map00980)

[Comment]
  hydration
